Pathway figure: Polyphenols regulating RAS by modifying thiol-containing transmembrane proteins
Paper: Advances in Understanding Renin–Angiotensin System-Mediated Anti-Tumor Activity of Natural Polyphenols. Ximing Wu, et al. Biomolecules. 2025 Nov;15(11). PMC12650386, F4
Text mining of the figure suggests these Homo sapiens genes: ACE2, ADAM17, ACE

Caption: Schematic of polyphenols regulating RAS by modifying thiol-containing transmembrane proteins. Polyphenols rapidly bind to cell surfaces and accumulate within 120 s [58,90]. Thiol-containing transmembrane proteins: (1) ADAM17: its phosphorylation is inhibited by polyphenols (e.g., rosmarinic acid), reducing ACE2 shedding and AT1R expression [79,103]. (2) Integrins (e.g., α2β1): polyphenols (e.g., carnosic acid) reduce their expression, decreasing ACE and AT1R levels and inhibiting AKT/ERK pathway activation [105,110]. RAS components: ACE, AT1R (pro-tumor), ACE2, AT2R, Ang(1-7), and MasR (anti-tumor), whose expression or activity is regulated by modified transmembrane proteins [107]. The dotted lines in the figure indicate that polyphenols may also bind to other membrane proteins containing sulfhydryl groups and thereby regulate the expression of RAS
